Paper: PMC2515269
Pathway figure: The Biosynthesis of Spinosyn in Saccharopolyspora spinosa: Synthesis of the Cross-Bridging Precursor and Identification of the Function of SpnJ
